A KEGG ortholog group

Pathways
- Nonribosomal peptide structures (map01054)

Functional classification
- KEGG Orthology (KO) > Brite Hierarchies > Protein families: metabolism > Polyketide biosynthesis proteins
- Polyketide biosynthesis proteins > Nonribosomal peptide tailoring proteins > Others

This ortholog is glycosyl transferase / beta-hydroxylase protein BlmF.
KEGG ortholog K16115
Symbol: blmF

References
- Du L et al. The biosynthetic gene cluster for the antitumor drug bleomycin from Streptomyces verticillus ATCC15003 supporting functional interactions between nonribosomal peptide synthetases and a polyketide synthase. Chem Biol 7:623-42 (2000) doi:10.1016/S1074-5521(00)00011-9
